NDOR1 (NADPH dependent diflavin oxidoreductase 1)
Signalling relations curated in SPIKE. Organism: Homo sapiens.

Interacts with: CYCS (IP) [PMID 16713569]